Pathway figure: Polyamine metabolism (left), DNA methylation (middle), and one-carbon metabolism (right)
Paper: Polyamine Metabolism and Gene Methylation in Conjunction with One-Carbon Metabolism. Kuniyasu Soda. Int J Mol Sci. 2018 Oct;19(10):3106. PMC6213949, F2

Caption: Polyamine metabolism (left), DNA methylation (middle), and one-carbon metabolism (right). T-bar indicates the inhibitory activity. Arrow indicates the metabolic pathway or flow of substance.
